Reaction: L-Aspartate + Acetyl phosphate <-> Phosphate + N-Acetyl-L-aspartate (SABIO-RK)

Escherichia coli: aspartate carbamoyltransferase (EC 2.1.3.2).
  - L-Aspartate + Acetyl phosphate => Phosphate + N-Acetyl-L-aspartate; rate law Substrate inhibition; pH 7.8, 28 °C; Km(L-Aspartate) 0.021 ± 0.0021 M, concentration(unknown compound) 0.02 mg/ml, concentration(Acetyl phosphate) 0.01 M, Vmax 0.0003667 ± 3.667e-05 mol s^-1 g^-1, Ki(L-Aspartate) 0.43 ± 0.086 M
  - L-Aspartate + Acetyl phosphate => N-Acetyl-L-aspartate + Phosphate; rate law Sequential; pH 7.8, 28 °C; Vmax 0.0003667 ± 3.667e-05 mol s^-1 g^-1, Ki(Acetyl phosphate) 0.00049 ± 4.9e-05 M, concentration(unknown compound) 0.02 mg/ml, concentration(Acetyl phosphate) 0 to 0.01 M, concentration(L-Aspartate) 0 to 0.001 M, Km(L-Aspartate) 0.021 ± 0.0021 M